Reaction: H+ + NADPH + O2 + (6aR,11aR)-3,9-Dihydroxypterocarpan <-> H2O + NADP+ + (6aS,11aS)-3,6a,9-Trihydroxypterocarpan (SABIO-RK)
Pathways: Biosynthesis of secondary metabolites; Isoflavonoid biosynthesis
KEGG Reaction: R03452